Organism: Homo sapiens

Regulation collected from pathway and interaction resources:
- TNFRSF4 (Tumor necrosis factor receptor superfamily member 4) acts on [this gene product] [DIP, HINT, HPMR, HPRD, InnateDB, Lit-BM-17, Wojtowicz2020, iTALK; PMID 16905106, 8076595, 12134113]
- TRAF2 (TNF receptor-associated factor 2) acts on [this gene product] [HPRD, Ramilowski2015, SPIKE; PMID 9418902, 16713569]
- Signalling regulators without a cited paper, each activates [this gene product]: TSLP [Wang]
- AR (Androgen receptor) regulates transcription of [this gene product] [HTRIdb; PMID 20610535]
- FOXP3 (Forkhead box protein P3) regulates transcription of [this gene product] [HTRIdb; PMID 20554955]
- HDAC11 (Histone deacetylase 11) induces transcription of [this gene product] [TRRUST; PMID 21239696]
- SPI1 (Transcription factor PU.1) induces transcription of [this gene product] [CytReg; PMID 27708417]

Intercellular roles and location: adhesion, cell adhesion, cell surface, cell surface ligand, extracellular, intracellular, ligand, plasma membrane, secreted, transmembrane, transmembrane predicted

Target: TNFSF4
Identifier: P23510
Protein name: Tumor necrosis factor ligand superfamily member 4